MNXR183795: pyroglutamyl-peptidase II

Reaction: CPD-20645 (MNXM1101050) + 5-oxo-L-proline (MNXM722719) = CPD-20644 (MNXM1101091) + H2O (WATER)
Not balanced or not checked.
Compounds:
- CPD-20645 (MNXM1101050; seedM:cpd36606), C8H11N4O3*, charge 0, SMILES [*][C@H](NC(=O)[C@@H]([NH3+])CC1=CNC=N1)C(=O)[O-]
- 5-oxo-L-proline (MNXM722719; chebi:58402), C5H6NO3, charge -1, SMILES O=C1CC[C@@H](C(=O)[O-])N1
- CPD-20644 (MNXM1101091; seedM:cpd36823), C13H15N5O5*, charge -1, SMILES [*][C@H](NC(=O)[C@H](CC1=CNC=N1)NC(=O)[C@@H]1CCC(=O)N1)C(=O)[O-]
- H2O (WATER; mnx:WATER), H2O, charge 0, SMILES [H]O[H]
EC numbers: 3.4.19.6 (pyroglutamyl-peptidase II)

The same reaction in each source database:
- ModelSEED rxn40998: H2O + CPD-20644 = 5-Oxoproline + CPD-20645
